(3R,5S)-5-ethenyl-2,2,8-trimethyl-2,3,4,5-tetrahydro-1-benzoxepine-3,7-diol (cpd28806) in ModelSEED biochemistry

formula C15H20O3, charge 0, mass 248.321

Synonyms: 8S*,11-heliann-7(14)-ene-5, 10R*-diol; heliannuol C

Formed in:
- 2,2,6,9-tetramethyl-3,6-dihydro-2H-1-benzoxocine-3,8-diol <=> (3R,5S)-5-ethenyl-2,2,8-trimethyl-2,3,4,5-tetrahydro-1-benzoxepine-3,7-diol (rxn28455)
Consumed in:
- (3R,5S)-5-ethenyl-2,2,8-trimethyl-2,3,4,5-tetrahydro-1-benzoxepine-3,7-diol <=> (2S,4R,5R)-4-ethenyl-2-(2-hydroxypropan-2-yl)-8-methyl-1-oxaspiro[4.5]dec-7-ene-6,9-dione (rxn28456)